PRKCE, protein kinase C, epsilon (Homo sapiens)

Lipid-related gene in the LIPID MAPS Proteome Database (LMP001039). Gene ID 5581. UniProt Q02156.

Synonyms: PKCE; nPKC-epsilon
Map Location: 2p21
EC Number: 2.7.11.13
Summary: Protein kinase C (PKC) is a family of serine- and threonine-specific protein kinases that can be activated by calcium and the second messenger diacylglycerol. PKC family members phosphorylate a wide variety of protein targets and are known to be involved in diverse cellular signaling pathways. PKC family members also serve as major receptors for phorbol esters, a class of tumor promoters. Each member of the PKC family has a specific expression profile and is believed to play a distinct role in cells. The protein encoded by this gene is one of the PKC family members. This kinase has been shown to be involved in many different cellular functions, such as neuron channel activation, apoptosis, cardioprotection from ischemia, heat shock response, as well as insulin exocytosis. Knockout studies in mice suggest that this kinase is important for lipopolysaccharide (LPS)-mediated signaling in activated macrophages and may also play a role in controlling anxiety-like behavior. [provided by RefSeq, Jul 2008]
Catalytic Activity: ATP + a protein = ADP + a phosphoprotein.
Enzyme Regulation: Novel PKCs (PRKCD, PRKCE, PRKCH and PRKCQ) are calcium-insensitive, but activated by diacylglycerol (DAG) and phosphatidylserine.
Function: Calcium-independent, phospholipid- and diacylglycerol (DAG)-dependent serine/threonine-protein kinase that plays essential roles in the regulation of multiple cellular processes linked to cytoskeletal proteins, such as cell adhesion, motility, migration and cell cycle, functions in neuron growth and ion channel regulation, and is involved in immune response, cancer cell invasion and regulation of apoptosis. Mediates cell adhesion to the extracellular matrix via integrin-dependent signaling, by mediating angiotensin-2-induced activation of integrin beta-1 (ITGB1) in cardiac fibroblasts. Phosphorylates MARCKS, which phosphorylates and activates PTK2/FAK, leading to the spread of cardiomyocytes. Involved in the control of the directional transport of ITGB1 in mesenchymal cells by phosphorylating vimentin (VIM), an intermediate filament (IF) protein. In epithelial cells, associates with and phosphorylates keratin-8 (KRT8), which induces targeting of desmoplakin at desmosomes and regulates cell-cell contact. Phosphorylates IQGAP1, which binds to CDC42, mediating epithelial cell-cell detachment prior to migration.
Similarity: Belongs to the protein kinase superfamily. AGC Ser/Thr protein kinase family. PKC subfamily.
Similarity: Contains 1 C2 domain.
Similarity: Contains AGC-kinase C-terminal domain.
Similarity: Contains protein kinase domain.
Subcellular Location: Cytoplasm . Cytoplasm, cytoskeleton . Cell membrane . Cytoplasm, perinuclear region . Nucleus . Note=Translocated to plasma membrane in epithelial cells stimulated by HGF. Associated with the Golgi at the perinuclear site in pre-passage fibroblasts. In passaging cells, translocated to the cell periphery. Translocated to the nucleus in PMA-treated cells.
KEGG pathways: cGMP-PKG signaling pathway; Inflammatory mediator regulation of TRP channels; MicroRNAs in cancer
GO function: ATP binding (IEA); calcium-independent protein kinase C activity (IEA); ethanol binding (IEA); metal ion binding (IEA); receptor activator activity (IEA)
GO process: cell adhesion (IEA); cell cycle (IEA); cell division (IEA); cellular response to ethanol (IEA); cellular response to hypoxia (IEA); intracellular signal transduction (IEA); lipopolysaccharide-mediated signaling pathway (IEA); locomotory exploration behavior (IEA); macrophage activation involved in immune response (IEA); positive regulation of actin filament polymerization (IEA); positive regulation of cell-substrate adhesion (IEA); positive regulation of fibroblast migration (IEA); positive regulation of I-kappaB kinase/NF-kappaB signaling (IEA); positive regulation of insulin secretion (IEA); positive regulation of lipid catabolic process (IEA); positive regulation of MAPK cascade (IEA); positive regulation of mucus secretion (IEA); positive regulation of synaptic transmission, GABAergic (IEA); regulation of insulin secretion involved in cellular response to glucose stimulus (IEA); regulation of peptidyl-tyrosine phosphorylation (IEA); release of sequestered calcium ion into cytosol (IEA); response to morphine (IEA); TRAM-dependent toll-like receptor 4 signaling pathway (IEA)
GO component: cytoskeleton (IEA); cytosol (IEA); Golgi apparatus (IEA); mitochondrion (IEA); nucleus (IEA); perinuclear region of cytoplasm (IEA); plasma membrane (IEA)
Domains: AGC-kinase, C-terminal; C2 domain; Diacylglycerol/phorbol-ester binding; Protein kinase C, delta/epsilon/eta/theta types; Protein kinase C, epsilon; Protein kinase C-like, phorbol ester/diacylglycerol-binding domain; Protein kinase domain; Protein kinase, ATP binding site; Protein kinase, C-terminal; Protein kinase-like domain; Serine/threonine-protein kinase, active site; Serine/threonine/dual specificity protein kinase, catalytic domain